Disrupted PPAR isoform nuclear signaling
Key event 2227, AOP-Wiki

Level of organisation: Molecular
Cell type: eukaryotic cell
Organ: liver
Component: process peroxisome proliferator activated receptor signaling pathway (GO:0035357), action disrupted
Upstream events: Stressor binding PPAR isoforms
Downstream events: Dysregulation of transcriptional expression within PPAR signaling network
Taxa (evidence): Vertebrates (high)
Life stages: Embryo (moderate), Juvenile (high), Adult, reproductively mature (high)
Sex: Male (high), Female (moderate)

Part of:
- Xenobiotic binding to peroxisome proliferator-activated receptors (PPARs) causes dysregulation of lipid metabolism leading to liver steatosis (AOP 529, as key event)

How it works:
This Key Event describes disruption of PPAR isoform nuclear signaling following the binding of stressor ligands to the PPAR isoforms with either agonist or antagonist interactions. Following binding with an activating ligand, PPAR isoforms heterodimerize with the retinoid X receptor (RXR) with this complex then recognizing the peroxisome proliferator response elements (PPRE) of the PPAR isoform target genes promoting gene expression (Capelli et al. 2016). Therefore, non-native ligands that bind the PPAR isoforms either agonistically or antagonistically can disrupt proper PPAR activity and signaling of either expression or repression of target genes. Results from activity assays, nuclear signaling assays, and transcriptomic analyses using PPAR isoform agonist and antagonist have demonstrate that PPAR ligands directly affect PPAR activity, nuclear signaling, and the transcription of PPAR mediated target genes (Kojo et al. 2003; Behr et al. 2020; Gao et al. 2020; Evans et al. 2022; Murase et al. 2023; Ardenkjær-Skinnerup et al. 2024). Moreover, studies have demonstrated that exposure to the prototypical stressor, PFOS, can have a direct effect on the transcriptional expression of the PPAR isoforms in vertebrates (Lee et al. 2020; Beale et al. 2022) with these studies showing expression changes occurring primarily in the PPARα and PPARγ isoforms.
Beyond the direct effects of stressor ligands on PPAR isoforms, activation of one PPAR isoform can have effects on the expression of other PPAR isoforms. For example, agonism of PPARβ/δ can cause reduced expression of PPARα and PPARγ isoforms (Shi et al. 2002; Kim et al. 2020), and certain coregulators can have effects (sometimes opposite) on different PPAR isoforms (Tahri-Joutey et al. 2021). Finally, omics studies have shown that agonist and antagonist of PPAR isoforms alter PPAR signaling transcripts (Louisse et al. 2020; Heintz et al. 2024). Overall, this evidence displays that disruption of PPAR isoforms via stressor chemicals can affect other PPAR isoforms and impact PPAR nuclear signaling.

How it is measured or detected:
Activity assays, nuclear signaling assays, and transcriptomic or proteomic analyses can identify disrupted nuclear signaling as the result of ligand binding to PPAR isoforms (Kojo et al. 2003; Li et al. 2017; Gao et al. 2020; Murase et al. 2023; Ardenkjær-Skinnerup et al. 2024). These assays can be used to determine if a potential ligand of interest acts as an agonists or antagonists either via direct activity assays or by analysis of gene targets in the PPAR isoform pathways.

Taxonomic applicability:
The conservation of PPAR molecular structure and function among vertebrates (Gust et al 2020) indicates this key event is likely to be conserved among this broad phylogenetic group. Furthermore, PPAR isoforms play a crucial role in lipid metabolism across representative vertebrate species. However, given that species to species variation does exist in structure and specific function, it is important to exercise care when looking to extrapolate across species.

References:
Ardenkjær-Skinnerup, J., Nissen, A.C.V.E., Nikolov, N.G., Hadrup, N., Ravn-Haren, G., Wedebye, E.B. and Vogel, U., 2024. Orthogonal assay and QSAR modelling of Tox21 PPARγ antagonist in vitro high-throughput screening assay. Environmental Toxicology and Pharmacology, 105, p.104347.
Beale, D.J., Sinclair, G., Shah, R., Paten, A., Kumar, A., Long, S.M., Vardy, S. and Jones, O.A., 2022. A review of omics-based PFAS exposure studies reveals common biochemical response pathways. Science of The Total Environment, p.157255.
Behr, A.C., Plinsch, C., Braeuning, A. and Buhrke, T., 2020. Activation of human nuclear receptors by perfluoroalkylated substances (PFAS). Toxicology in Vitro, 62, p.104700.
Capelli, D., Cerchia, C., Montanari, R., Loiodice, F., Tortorella, P., Laghezza, A., Cervoni, L., Pochetti, G. and Lavecchia, A., 2016. Structural basis for PPAR partial or full activation revealed by a novel ligand binding mode. Scientific reports, 6(1), p.34792.
Evans, N., Conley, J.M., Cardon, M., Hartig, P., Medlock-Kakaley, E. and Gray Jr, L.E., 2022. In vitro activity of a panel of per-and polyfluoroalkyl substances (PFAS), fatty acids, and pharmaceuticals in peroxisome proliferator-activated receptor (PPAR) alpha, PPAR gamma, and estrogen receptor assays. Toxicology and Applied Pharmacology, 449, p.116136.
Gao, P., Wang, L., Yang, N., Wen, J., Zhao, M., Su, G., Zhang, J. and Weng, D., 2020. Peroxisome proliferator-activated receptor gamma (PPARγ) activation and metabolism disturbance induced by bisphenol A and its replacement analog bisphenol S using in vitro macrophages and in vivo mouse models. Environment international, 134, p.105328.
Gust, K.A., Ji, Q., Luo, X., 2020. Example of Adverse Outcome Pathway Concept Enabling Genome-to-Phenome Discovery in Toxicology. Integr. Comp. Biol. 60, 375-384.
Heintz, M.M., Klaren, W.D., East, A.W., Haws, L.C., McGreal, S.R., Campbell, R.R. and Thompson, C.M., 2024. Comparison of transcriptomic profiles between HFPO-DA and prototypical PPARα, PPARγ, and cytotoxic agents in mouse, rat, and pooled human hepatocytes. Toxicological Sciences, p.kfae044.
Kim, D.H., Kim, D.H., Heck, B.E., Shaffer, M., Yoo, K.H. and Hur, J., 2020. PPAR-δ agonist affects adipo-chondrogenic differentiation of human mesenchymal stem cells through the expression of PPAR-γ. Regenerative Therapy, 15, pp.103-111.
Kojo, H., Fukagawa, M., Tajima, K., Suzuki, A., Fujimura, T., Aramori, I., Hayashi, K.I. and Nishimura, S., 2003. Evaluation of human peroxisome proliferator-activated receptor (PPAR) subtype selectivity of a variety of anti-inflammatory drugs based on a novel assay for PPARδ (β). Journal of pharmacological sciences, 93(3), pp.347-355.
Lee, J.W., Choi, K., Park, K., Seong, C., Do Yu, S. and Kim, P., 2020. Adverse effects of perfluoroalkyl acids on fish and other aquatic organisms: A review. Science of the Total Environment, 707, p.135334.
Li, Y., Liu, X., Niu, L. and Li, Q., 2017. Proteomics analysis reveals an important role for the PPAR signaling pathway in DBDCT-induced hepatotoxicity mechanisms. Molecules, 22(7), p.1113.
Louisse, J., Rijkers, D., Stoopen, G., Janssen, A., Staats, M., Hoogenboom, R., Kersten, S. and Peijnenburg, A., 2020. Perfluorooctanoic acid (PFOA), perfluorooctane sulfonic acid (PFOS), and perfluorononanoic acid (PFNA) increase triglyceride levels and decrease cholesterogenic gene expression in human HepaRG liver cells. Archives of toxicology, 94(9), pp.3137-3155.
Murase, W., Kubota, A., Ikeda-Araki, A., Terasaki, M., Nakagawa, K., Shizu, R., Yoshinari, K. and Kojima, H., 2023. Effects of perfluorooctanoic acid (PFOA) on gene expression profiles via nuclear receptors in HepaRG cells: Comparative study with in vitro transactivation assays. Toxicology, 494, p.153577.
Shi, Y., Hon, M. and Evans, R.M., 2002. The peroxisome proliferator-activated receptor δ, an integrator of transcriptional repression and nuclear receptor signaling. Proceedings of the National Academy of Sciences, 99(5), pp.2613-2618.
Tahri-Joutey, M., Andreoletti, P., Surapureddi, S., Nasser, B., Cherkaoui-Malki, M. and Latruffe, N., 2021. Mechanisms mediating the regulation of peroxisomal fatty acid beta-oxidation by PPARα. International journal of molecular sciences, 22(16), p.8969.